Candidate Homo sapiens genes, from OCR of the figure and alias matching: ISL1, SHH, CA1

Caption: Schematic illustration of the regulatory role of miR-9 and miR-29a in DPN. miR-9 and miR-29a are highly expressed in DM, which inactivate the SHH signaling pathway by binding to ISL1, thereby promoting the occurrence and development of DPN.
Paper: microRNA-9 and -29a regulate the progression of diabetic peripheral neuropathy via ISL1-mediated sonic hedgehog signaling pathway. Qin Sun, et al. Aging (Albany NY). 2020 Jun 30;12(12):11446-11465. PMC7343507, F7
Pathway figure: The regulatory role of miR-9 and miR-29a in DPN
